bFGF-Regulating MAPKs Are Involved in High Glucose-Mediated ROS Production and Delay of Vascular Endothelial Cell Migration
bFGF-Regulating MAPKs Are Involved in High Glucose-Mediated ROS Production and Delay of Vascular Endothelial Cell Migration. Zhong Xin Zhu, et al. PLoS One. 2015;10(12):e0144495. PMC4671674, F9

High glucose was used to simulate hyperglycemia in vivo. Hyperglycemia obviously upregulates phosphorylation of JNK and ERK, and the activated forms of these two MAPKs cause accumulation of intracellular ROS, resulting in impairment of cell migration. bFGF treatment of cells incubated in high-glucose media indirectly inhibits the abnormal activation of MAPKs via its signaling pathway, reducing the accumulation of ROS and preventing the delay in cell migration.

Automatic matches of the figure's words to Homo sapiens gene names (unchecked): MAPK8, MAPK9, FGF3, FGF2, FGF13, FGF4, FGF11, FGF1, FGF21, MAPK10, FGF14, FGF5, FGF6, FGF22, FGF23, MAPK3, FGF12, MAPK1, FGF7, FGF8, FGF20, EIF2AK3, FGF10, FGF17, FGF18, FGF19, FGF9, FGF16
